pcnB-folK
Escherichia coli K-12 MG1655, RegulonDB 14.5

Location: 157253-159126, reverse strand
Promoter sequences: the transcription start is the capital letter

Genes in order:
1. pcnB (b0143): poly(A) polymerase I
2. folK (b0142): 2-amino-4-hydroxy-6-hydroxymethyldihydropteridine diphosphokinase

Transcription units:
- pcnB, folK, from promoter pcnBp4 (sigma38), start -265 from pcnB, sequence aagtgccagattacattcatctgccgctggcgcttaatccacaaggcgctaaactttccaAgcagaatcatgcgcctgcgt; repressed by ppGpp, DksA-ppGpp. Weak evidence, PMID 1325970, 2537812, 12853450, 20700605.
- pcnB, folK, from promoter pcnBp (sigma38), start -45 from pcnB, sequence cgagtcggcaattgtaaattcaacattctcaaatgcgtcatgctgagctatgattagccgCtatttttttgtcctgaatga; repressed by DksA-ppGpp, ppGpp. Weak evidence, PMID 1325970, 2537812, 7737510, 8876178.
- pcnB, folK, from promoter pcnBp1 (sigma70), start -25 from pcnB, sequence caacattctcaaatgcgtcatgctgagctatgattagccgctatttttttgtcctgaatgAtgtttgacactaccgaggtg. Weak evidence, PMID 1325970.
- pcnB, folK, from promoter pcnBp2 (sigma70), start -69 from pcnB, sequence aaactggcggcttaccgccgtgcccgagtcggcaattgtaaattcaacattctcaaatgcGtcatgctgagctatgattag. Weak evidence, PMID 1325970, 20700605.
- pcnB, folK, from promoter pcnBp3 (sigma70), start -45 from pcnB, sequence cgagtcggcaattgtaaattcaacattctcaaatgcgtcatgctgagctatgattagccgCtatttttttgtcctgaatga. Weak evidence, PMID 1325970, 2537812, 7737510, 8876178.
